# APOA1
Organism: Homo sapiens
Identifier: P02647
Protein name: Apolipoprotein A-I

Regulation collected from pathway and interaction resources:
ABCA1 (Phospholipid-transporting ATPase ABCA1) activates APOA1 [CellPhoneDB, HINT, HPRD, InnateDB, IntAct, KEGG, SIGNOR; PMID 12084722, 22271762, 30458687, 15347662]
HP (Haptoglobin) activates APOA1 [BioGRID, Lit-BM-17, SIGNOR, SPIKE; PMID 15533931, 19758344, 17824618]
HNF4A (Hepatocyte nuclear factor 4-alpha) activates APOA1 [SPIKE, Wang; PMID 8464705, 8626539]
TTR (Transthyretin) activates APOA1 [HINT, HPRD, Wang; PMID 10627502, 15174051]
ABCA7 (Phospholipid-transporting ATPase ABCA7) activates APOA1 [SIGNOR; PMID 12917409]
FOXA2 (Hepatocyte nuclear factor 3-beta) activates APOA1 [SPIKE, Wang; PMID 7961760]
JAK2 (Tyrosine-protein kinase JAK2) activates APOA1 [SIGNOR; PMID 14668333]
MPO (Myeloperoxidase) inhibits (majority of sources) or activates APOA1 [SIGNOR, Wang; PMID 20043647]
PLTP (Phospholipid transfer protein) activates APOA1 [HPRD, Wang; PMID 11854286]
RARA (Retinoic acid receptor alpha) acts on APOA1 [SPIKE; PMID 16081280]
SORT1 (Sortilin) activates APOA1 [SIGNOR; PMID 23283348]
Signalling regulators without a cited paper, each activates APOA1: APOA5, CITED2, CREBBP, EP300, LDLRAP1, LIPG, LPL, MED1, MTTP, NCOA1, NRIP1, P4HB, PPARGC1A, RXRA, RXRB, RXRG, SAR1B, SRA1 [Wang]
Signalling regulators without a cited paper, each inhibits APOA1: JUN, PPARA, RELA, SP1, STAT5A, STAT5B [Wang]
HNF4A (Hepatocyte nuclear factor 4-alpha) induces transcription of APOA1 [ARACNe-GTEx, DoRothEA-A, ENCODE-proximal, ExTRI, IntAct, ORegAnno, PAZAR, TRRUST, DoRothEA confidence A; PMID 22282358, 7615825, 7838720, 7961760, 8464705, 8626539, 9003181, 9357782]
PPARA (Peroxisome proliferator-activated receptor alpha) induces transcription of APOA1 [ExTRI, GEREDB, GOA, KEGG, NTNU.Curated, RegNetwork, TRED, DoRothEA confidence A; PMID 12882972, 16492688, 16530456, 20371549, 7983038, 9694537, 9748239]
SP1 (Transcription factor Sp1) induces transcription of APOA1 [DoRothEA-A, ENCODE-proximal, ExTRI, GEREDB, HTRI, HTRIdb, TRRUST, DoRothEA confidence A; PMID 10829013, 11121483, 11278817, 15164326, 15375792, 22901716, 23293065]
ESR1 (Estrogen receptor) induces transcription of APOA1 [ExTRI, PAZAR, RegNetwork, TRED, DoRothEA confidence A; PMID 11013347, 17532863, 18005483, 23293065, 9535920]
FOXA2 (Hepatocyte nuclear factor 3-beta) induces transcription of APOA1 [DoRothEA-A, ENCODE-proximal, ExTRI, ORegAnno, TFe, TRRUST, DoRothEA confidence A; PMID 12107072, 21653803, 23293065, 7961760]
EGR1 (Early growth response protein 1) induces transcription of APOA1 [ExTRI, PAZAR, RegNetwork, TFactS, TRED, DoRothEA confidence A; PMID 12107072, 7896852, 8175747]
VDR (Vitamin D3 receptor) induces transcription of APOA1 [ExTRI, NTNU.Curated; PMID 16236546, 18082637, 21062631]
CEBPA (CCAAT/enhancer-binding protein alpha) induces transcription of APOA1 [DoRothEA-A, GEREDB, ORegAnno, PAZAR, RegNetwork, TRED, DoRothEA confidence A; PMID 15109267, 1900840]
PPARG (Peroxisome proliferator-activated receptor gamma) induces transcription of APOA1 [GEREDB, HOCOMOCO, RegNetwork, TRED, DoRothEA confidence C; PMID 16530456, 17026988]
ELK1 (ETS domain-containing protein Elk-1) represses transcription of APOA1 [NTNU.Curated; PMID 22267484]
FOXP3 (Forkhead box protein P3) regulates transcription of APOA1 [HTRIdb; PMID 20554955]
GATA6 (Transcription factor GATA-6) induces transcription of APOA1 [DoRothEA-A, HTRI, HTRIdb, TRRUST, DoRothEA confidence A; PMID 14659877]
HNF1A (Hepatocyte nuclear factor 1-alpha) represses transcription of APOA1 [ExTRI, NTNU.Curated; PMID 8290348]
NR1D1 (Nuclear receptor subfamily 1 group D member 1) represses transcription of APOA1 [ExTRI, NTNU.Curated; PMID 9748239]
NR2F2 (COUP transcription factor 2) represses transcription of APOA1 [DoRothEA-A, HOCOMOCO, PAZAR, TFe, DoRothEA confidence A; PMID 9580705]
ZNF202 (Zinc finger protein 202) represses transcription of APOA1 [GOA; PMID 10748193]
Transcription factors without a cited paper, each regulates transcription of APOA1: FOXA1 [ENCODE-proximal, TFe, DoRothEA confidence A]
hsa-miR-520h targets the mRNA of APOA1 [miRTarBase; PMID 34555726]
Small molecules without a cited paper, each acts on APOA1: 444795 [CancerDrugsDB]
Binding partners, no direction known: APOA1 [BioGRID, DIP, HINT, HPRD, IntAct, Lit-BM-17; PMID 11744719, 8810909, 9356442, 17676061, 18719128, 20133843, 19812036, 20884842, 21499241, 22184756, 22609356, 24316228, 24702826, 25941399, 28024148, 30122370, 30471921, 32227412, 32414921, 34703570, 9003180, 9200714, 15174051]; APOB [HPRD, Wang; PMID 7592581]; APOC1 [HINT, Lit-BM-17; PMID 11991719, 15174051]; APOL1 [HPRD, SPIKE; PMID 9325276, 16189514]; APP [HINT, IntAct, Lit-BM-17, SPIKE; PMID 11297421, 21832049, 7802646, 32814053, 17145710]; ATP5F1B [HPRD, SPIKE; PMID 2687158, 16189514]; CETP [HPRD, SPIKE; PMID 9305883, 16189514]; CFHR1 [HPRD, SPIKE; PMID 8663389, 16189514]; CMTM5 [HINT, HuRI, InnateDB, IntAct; PMID 25910212, 25416956, 32296183]; LBP [HPRD, MPPI; PMID 8663389]; LGALS3 [HINT, InnateDB; PMID 18263896, 33961781]; MAP7D1 [HPRD, SPIKE; PMID 16169070, 17145710]; MAPK6 [HINT, IntAct; PMID 33961781, 21900206]; PCMT1 [HPRD, SPIKE; PMID 16169070]; SCARB1 [HPRD, SPIKE; PMID 1076467, 16189514]; SNCA [HINT, IntAct; PMID 28887769, 31270237]; TNFRSF10C [HPRD, SPIKE; PMID 16169070]; TOMM20 [HPRD, SPIKE; PMID 16169070]

Intercellular roles and location: adhesion, cell adhesion, cell surface ligand, extracellular, intracellular, ligand, plasma membrane, secreted